deoxyguanosine triphosphate
Drosophila melanogaster, Comparative Toxicogenomics Database, MeSH C029603

Deoxyguanosine triphosphate binds to protein:
- dnk (PMID 18384378)
